Tamsulosin Action Pathway (SMP0125129, PW126667)

Organism: Homo sapiens
Category: Metabolite Pathway / Drug Action

Description:
Tamsulosin is an alpha-1A and alpha-1B adrenergic receptor antagonist used to treat benign prostatic hyperplasia, ureteral stones, prostatitis, and female voiding dysfunction. Tamsulosin is a blocker of alpha-1A and alpha-1D adrenoceptors but about 70% of the alpha-1 adrenoceptors in the prostate are of the alpha-1A subtype. By blocking these adrenoceptors, smooth muscle in the prostate is relaxed and urinary flow is improved. Alpha-1A adrenergic receptor are coupled to the Gq signaling cascade. When these receptors are activated, it leads to the activation of phospholipase C, which converts Phosphatidylinositol (3,4,5)-trisphosphate to inositol (3,4,5)-trisphosphate (IP3) and diacylglycerol (DAG). IP3 activates IP3 receptors on the sarcoplasmic reticulum leading to the release of stored calcium into the cytosol. DAG activates protein kinase C (PKC). One of the downstream effects of PKC include activation of calcium channels on the membrane, leading to influx of calcium ions into the cytosol. Both IP3 and DAG increase cytosolic levels of calcium which then binds to calmodulin to create a calcium-calmodulin complex. Muscle contraction and relaxation are controlled by the enzymes myosin kinase and myosin phosphatase. Myosin kinase phosphorylates myosin light chain, leading to interaction between actin and myosin, producing muscle contraction. Myosin phosphorylase dephosphorylates the phosphorylated myosin light chain, preventing interaction with actin, producing muscle relaxation. The calcium-calmodulin activates myosin kinase, leading to increased phosphorylation of myosin light chain and more muscle contraction. By inhibiting alpha-1A receptors in the prostate, tamsulosin decreased cytosolic calcium and prevents activation of myosin kinase, thereby causing more dephosphorylation and allowing muscle relaxation. The blocking of alpha-1D adrenoceptors relaxes the detrusor muscles of the bladder which prevents storage symptoms. Alpha-1D receptors are also Gq coupled and may produce muscle relaxation in a similar mechanism to alpha-1A receptors. The specificity of tamsulosin focuses the effects to the target area while minimizing effects in other areas.

Proteins:
Alpha-1A adrenergic receptor (ADRA1A, P35348); Inositol 1,4,5-trisphosphate receptor type 1 (ITPR1, Q14643); Protein kinase C alpha type (PRKCA, P17252); Voltage-dependent P/Q-type calcium channel subunit alpha-1A (CACNA1A, O00555); Voltage-dependent L-type calcium channel subunit beta-1 (CACNB1, Q02641); Voltage-dependent calcium channel subunit alpha-2/delta-2 (CACNA2D2, Q9NY47); Myosin light chain kinase, smooth muscle (MYLK, Q15746); Myosin light chain 3 (MYL3, P08590); Calmodulin-1 (CALM1, P0DP23); Serine/threonine-protein phosphatase PP1-beta catalytic subunit (PPP1CB, P62140); Phospholipase; Calmodulin; Kinase

Genes in the diagram:
GNAQ, PLCB1

Compounds and other labels in the diagram:
Activation; Calcium; diacylglycerol; Inositol 1,4,5-trisphosphate; Magnesium; Manganese; Phosphatidylinositol 4,5-bisphosphate; Protein; Tamsulosin

References:
PMID 29095109, PMID 6385987, PMID 7925473, PMID 12508121, PMID 3417683, PMID 3357795, PMID 2789520, PMID 7945203, PMID 7852357, PMID 7500840, PMID 8396931, PMID 8024574